Pathway figure: Canonical WNT signaling pathway
Paper: A Tale of Two Signals: AR and WNT in Development and Tumorigenesis of Prostate and Mammary Gland. Hubert Pakula, et al. Cancers (Basel). 2017 Feb;9(2):14. PMC5332937, F1
Text mining of the figure suggests these Homo sapiens genes: GSK3A, CCND1, ECT, CTNNB1, APC, LEF1, LRP6, LRP5

Caption: Schematic diagram of the canonical WNT signaling pathway. (left panel) the “WNT-Off” state: In the absence of a WNT signal, β-catenin levels in the cytoplasm are kept low through proteosomal degradation induced by the β-catenin destruction complex. Grouchos (transcriptional co-repressors) interact with TCF/LEF proteins and prevent the expression of WNT target genes. (right panel) the “WNT-On” state: When WNT ligands bind to their receptors Frizzled (FZD) and LRP5/6, the receptor complex can recruit components of the β-catenin destruction complex, resulting in accumulation of β-catenin in the cytoplasm. β-catenin will then translocate into the nucleus, replace Grouchos and recruit transcriptional co-activators to form the transcription complex with TCF/LEF proteins, which eventually promote expression of the WNT target genes.
